Candidate Homo sapiens genes, from OCR of the figure and alias matching: TH, MTOR, NHS

Caption: The effects of metformin on cellular metabolism, signaling pathways, and tumor microenvironment. NF-κB—nuclear factor kappa light chain-enhancer of activated B cells
Paper: Repurposing Metformin in Precision Oncology: Mechanistic Insights, Biomarker-Guided Strategies, and Translational Imperatives. Shehla Shafi Khan, et al. Medicina (Kaunas). 2025 Sep;61(9). PMC12471648, F2
Pathway figure: Effects of metformin on cellular metabolism, signaling pathways, and tumor microenvironment
